dynlrb1 (ZFIN:ZDB-GENE-040426-989)
Organism: Danio rerio
Type: Gene Ontology causal activity model

Annotated activities:
- dynlrb1 has dynein intermediate chain binding [direct assay: PMID 21920407]
- dynlrb1 acts causally upstream of or within transforming growth factor beta receptor signaling pathway [mutant phenotype: PMID 21920407]
Other statements:
- dynlrb1 (part of dynein complex) [direct assay: PMID 21920407]